# NagR regulon

Organism: Saccharophagus degradans 2-40
Source: RegPrecise 3
Regulator type: Transcription factor
Regulation mode: repressor
Size: 9 genes in 4 operons
Method: comparative genomics reconstruction; positions are relative to the first gene's start codon

Regulated operons:
Operon chiA
  Site: TTTGACAACGTTGTCTTT at -200 (score 5.6)
  chiA (Sde_3605): Chitinase (EC 3.2.1.14)
Operon chiD
  Sites: TTTGACAACGTTGTCTAT at -288 (score 5.4); AGATACAACGTTGTCATT at -257 (score 5.3)
  chiD (Sde_3982): Chitodextrinase (EC 3.2.1.14)
Operon omp_nag-nagK-hex-nagP-nagX
  Sites: TTTGACAACGTTGTCAAA at -141 (score 5.2); CATGACAACGTTGTCCAT at -106 (score 5.6)
  omp_nag (Sde_3035): N-acetylglucosamine-regulated TonB-dependent outer membrane receptor
  nagK (Sde_3036): N-acetylglucosamine kinase of eukaryotic type (EC 2.7.1.59)
  hex (Sde_3037): Beta-N-acetylhexosaminidase
  nagP (Sde_3038): N-acetylglucosamine transporter, NagP
  nagX (Sde_3039): N-acetylglucosamine related transporter, NagX
Operon nagB2-nagA
  Site: AATGACAACGTTGTCTCG at -134 (score 5.7)
  nagB2 (Sde_3041): Glucosamine-6-phosphate deaminase [isomerizing], alternative (EC 3.5.99.6)
  nagA (Sde_3040): N-acetylglucosamine-6-phosphate deacetylase (EC 3.5.1.25)

Biological process: N-acetylglucosamine utilization
Effector: N-acetylglucosamine
Regulator family: LacI
Regulator locus tag: Sde_3042
Regulog: NagR - Oceanospirillales/Alteromonadales
